betanidin (Homo sapiens): relations recorded in HumanCyc
These relations were computed from reaction records, so a cited paper may support only one of the underlying steps.

betanidin is used to produce betanidin quinone(2-).
betanidin reacts with hydrogen peroxide.